Organism: Mus musculus
Source: TRRUST v2
Content: regulatory links found by sentence-based text mining and checked by hand

Activated targets (1):
- Tnfrsf17 (tumor necrosis factor receptor superfamily, member 17): PMID 20339926

Repressed targets (9):
- Ifnb1 (interferon beta 1, fibroblast): PMID 15494505
- Pdcd1 (programmed cell death 1): PMID 24590765
- Bmp5 (bone morphogenetic protein 5): PMID 23054396
- Cxcr5 (C-X-C motif chemokine receptor 5): PMID 22406686
- Nlrp12 (NLR family, pyrin domain containing 12): PMID 19234190
- Map3k5 (mitogen-activated protein kinase kinase kinase 5): PMID 22723553
- Id3 (inhibitor of DNA binding 3): PMID 22057288
- Pax5 (paired box 5): PMID 12052884
- Bcl6 (B cell leukemia/lymphoma 6): PMID 26214740

Targets, direction not stated (1):
- Xbp1 (X-box binding protein 1): PMID 16767092

Transcription factor: Prdm1 (PR domain containing 1, with ZNF domain)
